Target: CES5A
Organism: Homo sapiens
Identifier: Q6NT32
Protein name: Carboxylesterase 5A

Regulation collected from pathway and interaction resources:
1. Signalling regulators without a cited paper, each activates CES5A: E2F1, TFDP1, TFDP2 [Wang]
2. E2F4 (Transcription factor E2F4) regulates transcription of CES5A [HTRIdb; PMID 17531812]

Intercellular roles and location: ecm, secreted, transmembrane